# TPP regulon

Organism: Gluconacetobacter diazotrophicus PAl 5
Source: RegPrecise 3
Regulator type: RNA regulatory element
Size: 1 genes in 1 operons
Method: comparative genomics reconstruction; positions are relative to the first gene's start codon

Regulated operons:
- thiC. Element: GTCGCGTTCTCCGGG... at -177 (score 66.3). Genes: thiC (Gdia_1390): Thiamin biosynthesis protein ThiC.

Biological process: Thiamine biosynthesis
Effector: Thiamine pyrophosphate
Regulator family: RF00059
Regulog: TPP - Rhodospirillales
